Asparagine metabolism in Saccharomyces cerevisiae
Subsystem of Szappanos2011_GeneticInteractionNetwork_YeastMetabolism (BioModels MODEL1107190000), a genome-scale metabolic model of Saccharomyces cerevisiae. It holds 2 reactions and 5 genes.

1. L asparaginase, EC 3.5.1.1
   L Asparagine + H2O → L Aspartate + Ammonium  (cytosol)
   Genes: ASP1 [YDR321W]

2. L asparaginase extracellular, EC 3.5.1.1
   L Asparagine + H2O → L Aspartate + Ammonium  (extra_organism)
   Genes: ASP3-4 [YLR160C] or ASP3-3 [YLR158C] or ASP3-2 [YLR157C] or ASP3-1 [YLR155C]